Curated chemical-gene interactions, Comparative Toxicogenomics Database
Organism: Cricetulus griseus

Interactions in context:
- the compound inhibits the reaction [chromium hexavalent ion results in decreased activity of GSR protein] (PMID 2649268)
- the compound inhibits the reaction [sodium chromate(VI) results in decreased activity of GSR protein] (PMID 1935852, 2649268)

Compound: Vitamin E (MeSH D014810)
